Organism: Escherichia coli (strain K12 / MC4100 / BW2952)

Member: Phosphatidylglycerol--prolipoprotein diacylglyceryl transferase, gene lgt (BWG_2563), UniProt C4ZZY0, EC 2.5.1.145
  L-cysteinyl-[prolipoprotein] + a 1,2-diacyl-sn-glycero-3-phospho-(1'-sn-glycerol) = an S-1,2-diacyl-sn-glyceryl-L-cysteinyl-[prolipoprotein] + sn-glycerol 1-phosphate + H(+) [RHEA:56712]
  Location: Cell inner membrane; Multi-pass membrane protein
  Function: Catalyzes the transfer of the diacylglyceryl group from phosphatidylglycerol to the sulfhydryl group of the N-terminal cysteine of a prolipoprotein, the first step in the formation of mature lipoproteins.
  Evidence for the pathway: by sequence model

Pathway: lipoprotein biosynthesis (diacylglyceryl transfer) (protein modification) in Escherichia coli (strain K12 / MC4100 / BW2952).
